MNXR132016: reaction in the MetaNetX namespace

Reaction: pool = Apaf-1
Not balanced or not checked.
Compounds:
- pool (MNXM162314; sabiorkM:26534)
- Apaf-1 (MNXM162929; sabiorkM:28788)

The same reaction in each source database:
- SABIO-RK 13401: pool = Apaf-1
